# AF-2
KEGG compound C19558
Also called: Furylfuramide; 2-(2-Furyl)-3-(5-nitro-2-furyl)acrylamide

## Properties
- Formula: C11H8N2O5
- Exact mass: 248.0433
- Mol weight: 248.19

## Comment
- Same as: D02528

## Cross-references
- CAS: 3688-53-7
- PubChem: 124490230
- ChEBI: 15660
